Autophagy in the Neuronal Ceroid Lipofuscinoses (Batten Disease)
Autophagy in the Neuronal Ceroid Lipofuscinoses (Batten Disease). William D. Kim, et al. Front Cell Dev Biol. 2022;10:812728. PMC8888908, F1

Overview of the autophagy pathway. The autophagy proteins are involved in the formation of autophagosomes via phagophore maturation including the ULK1 complex acting on the Class III PI3K complex I to generate PIP3. The autophagy proteins also process LC3 into LC3-I, which matures into LC3-II via attachment to PE on the phagophore. Through phagophore closure, an autophagosome is formed and further matured via autophagosome-lysosomal fusion through the Class III PI3K complex II. Figure concept was adapted from . Akt/PKB, protein kinase B; ATG3, ubiquitin-like-conjugating enzyme ATG3; ATG4, cysteine protease ATG4; ATG5, autophagy protein 5; ATG7, ubiquitin-like modifier-activating enzyme ATG7; ATG9, autophagy protein 9; ATG10, ubiquitin-like-conjugating enzyme ATG10; ATG12, ubiquitin-like protein ATG12; ATG13, autophagy-related protein 13; ATG14, BECN1-associated autophagy-related key regulator; ATG16-1, autophagy-related protein 16-1; ATG101, autophagy-related protein 101; BECN1, beclin-1; FIP200, focal adhesion kinase family interacting protein of 200 kDa; LC3/ATG8, microtubule-associated protein 1A/1B-light chain 3/autophagy-related gene 8; PE, phosphatidylethanolamine; PIP3, phosphatidylinositol-3,4,5-triphosphate; VPS15, vacuolar protein sorting 15; VPS34, vacuolar protein sorting 34; ULK1, UNC51-like autophagy activating kinase 1; UVRAG, UV radiation resistance-associated gene; WIPI2, WD repeat domain phosphoinositide-interacting protein 2.

Automatic matches of the figure's words to Homo sapiens gene names (unchecked): LCK, ATG12, ATG7, ATG10, ATG13, ULK1, ATG3, ATG5, ATG14, BECN1, UVRAG
Automatic matches of the figure's words to Mus musculus gene names (unchecked): Lck, Atg12, Atg7, Atg10, Atg13, Ulk1, Atg3, Atg5, Atg14, Becn1, Uvrag
